Compound: Isoprothiolane
KEGG compound C11111

[Properties]
Formula: C12H18O4S2
Exact mass: 290.0647
Mol weight: 290.40

[Classification]
Pesticides > Pesticides > Fungicides > Others

[Cross-references]
CAS: 50512-35-1
PubChem: 13293
NIKKAJI: J3.513K
